Reaction: 3 Hydroxy 9 phenylnonanoic acid (MNXM1092459) [side 1] = 3 Hydroxy 9 phenylnonanoic acid (MNXM1092459) [side 2]
Mass and charge balanced. Transport between compartments.
Compounds:
- 3 Hydroxy 9 phenylnonanoic acid (MNXM1092459; biggM:R_3hpnona)

The same reaction in each source database:
- BiGG: 3 Hydroxy 9 phenylnonanoic acid [model boundary] = 3 Hydroxy 9 phenylnonanoic acid [extracellular]
- BiGG: 3 Hydroxy 9 phenylnonanoic acid [extracellular] = 3 Hydroxy 9 phenylnonanoic acid [periplasm]
- BiGG: 3 Hydroxy 9 phenylnonanoic acid [cytosol] = 3 Hydroxy 9 phenylnonanoic acid [periplasm]

Names: R 3 Hydroxy 9 phenylnonanoic acid exchange; R 3 Hydroxyphenyl acid transport diffusion C90 extracellularperiplasm; R 3 Hydroxyphenyl acid transport diffusion C90 periplasm

Source identifiers: BiGG EX_R_3hpnona_e, BiGG RHAP90tex, BiGG RHAP90tpp
MetaNetX MNXR156655
